Kinetic measurements of one enzymatic reaction
Enterobacter cloacae: beta-lactamase (EC 3.5.2.6), ampC (P05364). Source: Correlation between catalytic efficiency and the transcription read-out in chemical complementation: a general assay for enzyme catalysis (PMID 15035627).
  forward direction
  forward direction; rate law Michaelis-Menten; recombinant; pH 7, 27 °C; rate const. 4.8 ± 1e-07 s^-1, kcat 190 ± 10 s^-1, Km(Dexamethasone-Cephem-Methotrexate) 5.4e-05 ± 8e-06 M, kcat/Km(Dexamethasone-Cephem-Methotrexate) 3.5e+06 M^-1 s^-1, concentration(unknown compound) 2.5e-10 M, concentration(Dexamethasone-Cephem-Methotrexate) 1e-06 to 0.0001 M

Reaction: H2O + Dexamethasone-Cephem-Methotrexate <-> Dexamethasone-Cephem derivative + Methotrexate-thiol (SABIO-RK)